Organism: Homo sapiens
Source: OmniPath curated lncRNA targets

Targets, direction not stated (2):
- HTATIP2 (HIV-1 Tat interactive protein 2): ncRDeathDB; PMID 18519672
- PITX1 (paired like homeodomain 1): ncRDeathDB; PMID 17762884

lncRNA: p53-mRNA
